Enriched pathway maps
Novel Comprehensive Bioinformatics Approaches to Determine the Molecular Genetic Susceptibility Profile of Moderate and Severe Asthma. Hatem Zayed. Int J Mol Sci. 2020 Jun;21(11):4022. PMC7312607, F7

Enriched pathway maps. (A) Map of the Development Glucocorticoid receptor signaling. It is the top scored map (map with the lowest p-value) based on the enrichment distribution. Experimental data from all files is linked to and visualized on the maps as thermometer-like figures. Up-ward thermometers have red color and indicate up-regulated signals. (B) Map of the Glucocorticoids-mediated inhibition of pro-constrictory and pro-inflammatory signaling in airway smooth muscle cells. The second scored map (map with the second lowest p-value) based on the enrichment distribution sorted by “common” set. Experimental data from all files is linked to and visualized on the maps as thermometer-like figures. Up-ward thermometers have red color and indicate up-regulated signals. The details of the symbols used in this Figure are available here: https://portal.genego.com/legends/MetaCoreQuickReferenceGuide.pdf.

Candidate Homo sapiens genes, from OCR of the figure and alias matching: SUMO1, SMAD3, FKBP4, NFKBIA, NCOA2, CEBPB, FOS, STAT3, IFNG, GRK2, HDAC2, UNK, RHO, GRIP1, JUN, CAT, PDE4D
Candidate Mus musculus genes, from OCR of the figure and alias matching: Cm, Smad3, Fkbp4, Nfkbia, Ncoa2, Cebpb, Fos, Stat3, Ifng, Grk2, Hdac2, Unk, Rho, Grip1, Rhoa, Jun, Cat, Pde4d
